Pathway: lipoprotein biosynthesis (signal peptide cleavage)
Organism: Methylocella silvestris (strain DSM 15510 / CIP 108128 / LMG 27833 / NCIMB 13906 / BL2)

Class: Protein modification

Member: Lipoprotein signal peptidase, gene lspA (Msil_2861), UniProt B8ETD6, EC 3.4.23.36
  Release of signal peptides from bacterial membrane prolipoproteins. Hydrolyzes -Xaa-Yaa-Zaa-|-(S,diacylglyceryl)Cys-, in which Xaa is hydrophobic (preferably Leu), and Yaa (Ala or Ser) and Zaa (Gly or Ala) have small, neutral side chains.
  Location: Cell inner membrane; Multi-pass membrane protein
  Function: This protein specifically catalyzes the removal of signal peptides from prolipoproteins.
  Evidence for the pathway: by sequence model
